Ndp (MGI:MGI:102570)
Organism: Mus musculus
Type: Gene Ontology causal activity model

Annotated activities:
- Ndp acts causally upstream of or within placenta development (results in development of placenta) [PMID 16035034]
- Ndp acts causally upstream of or within placenta development (results in development of ectoplacental cone) [PMID 16035034]
- Ndp acts causally upstream of or within retina vasculature morphogenesis in camera-type eye [PMID 19837032]